Organism: Homo sapiens
Source: GPCRdb, subfamily

Members (2):
1. PTH1R, PTH2R

Category: Parathyroid hormone receptors